Type: synthetic organic

Targets:
- protein tyrosine phosphatase non-receptor type 1 [PTPN1] (inhibitor, inhibition; pIC50 4.9; human; PMID 18056643)
- protein tyrosine phosphatase non-receptor type 22 [PTPN22] (inhibitor, inhibition; pKi 5.5; human; PMID 18056643)
- protein tyrosine phosphatase non-receptor type 22 [PTPN22] (inhibitor, inhibition; pIC50 5.3; human; PMID 18056643)

Ligand: I-C11